SEED subsystem: Periplasmic Stress Response

A response to unfolded OMPs accumulated as aggregates in the periplasm.

Literature:
Biogenesis of the gram-negative bacterial outer membrane. Bos MP Annual review of microbiology 2007, PMID 17506684